Curated chemical-gene interactions, Comparative Toxicogenomics Database
Organism: Rattus

Interactions in context:
- ABCC2 protein affects the export of the compound (PMID 12486683)

Compound: Z 335 (MeSH C115527)
